Multidrug export protein EmrB (emrB, b2686, UniProt P0AEJ0)

Organism: Escherichia coli K-12 MG1655
General function: transmembrane transport
Specific function: Part of the tripartite efflux system EmrAB-TolC, which confers resistance to antibiotics such as CCCP, FCCP, 2,4-dinitrophenol and nalidixic acid.

Gene Ontology:
Function: integral component of membrane; plasma membrane; response to antibiotic; response to toxic substance; transmembrane transport